Curated chemical-gene interactions, Comparative Toxicogenomics Database
Organism: Danio rerio

Effects on cell and tissue processes:
- [[Polypropylenes results in increased abundance of Microplastics] which affects metabolic process] which results in decreased abundance of the compound, in Intestines (PMID 39288879)

Compound: 16-hydroxypalmitic acid (MeSH C063407)
